EpCAM, claudin7 and their cooperation in PaCa
Ping-Pong—Tumor and Host in Pancreatic Cancer Progression. Wei Mu, et al. Front Oncol. 2019;9:1359. PMC6927459, F7

EpCAM, claudin7 and their cooperation in PaCa. (A) In tight junctions, cldn7 is associated with additional cldns, occludin, JAM, and ZO1, 2, and 3, the latter being associated with pMIC2 and the cytoskeleton. Upon stimulation by several cytokine receptors, PI3K, ERK, RhoA/Rock, and MLCK promote MLC2 dephosphorylation, which promotes reorganization of the cytoskeleton with consequences on the cldn associated transporter activity. A stress response provokes internalization of the TJ complex. It is suggested that the internalized complex may be partly digested, recycle and become integrated into Exo. (B) EpCAM form tetramers, which with low affinity bind to EpCAM tetramers on neighboring cells and concomitantly prevent PRKD1 activation that leads to ERK1/2 and myosin activation, which inhibits Ca++-dependent Cadherin adhesion. Alternatively, EpCAM becomes cleaved by TACE and subsequently by PSN2. The cotranscription factor EpICD becomes supported by LEF and ß-catenin that might derive from Kremen1-DKK2-LRP6 promoted Wnt-Frizzled activation. This transcription factor complex mostly supports EpCAM and Wnt target gene expression. (C) Palmitoylated cld7 associates with monomeric EpCAM. As cldn7 is associated with PSN2, EpICD generation is augmented. Palmitoylated cldn7 may also contribute to NICD generation that acts as cotranscription factor. In association with CD44v6 and Tspan8, cldn7palm associates with ERM and contributes to ERM activation and actin binding. In association with uPAR and integrins it promotes both uPAR and integrin activation. Finally, a cldn7Palm-integrin-HSP complex assists talin-FAK-src-RhoA activation and by activation of the Grb2-SOS-RAS pathway ILK and the MAPK-JNK pathway. EpICD, NICD, and ILK contribute to c-myc, cyclinD1 and EMT gene transcription; NICD via HES and c-jun interfere with Pten transcription. Full name of proteins are listed in . Thus, TJ cldn7 is important particularly in lipid transport and cytoskeleton organization, EpCAM by promoting oncogenes and EMT genes, which also accounts for cldn7Palm-associated EpCAM. Cldn7Palm additionally contributes to Pten silencing.

Automatic matches of the figure's words to Homo sapiens gene names (unchecked): LRP6, DKK2, PRKD1, FHL2, CTNNB1, EPCAM, APC, TSPAN8, IL13, IFNR, IFNG, RHOA, ILK, PTEN, JUN
